# C1b-C6a:C1b+*-*+O6a:O1a-O6a
KEGG reaction class RC03074 (atom-type changes at the reaction centre, the different atoms and the matched atoms)

Substrate-product pairs:
  Formate / 2-Hydroxyethylphosphonate

Reactions:
  2-Hydroxyethylphosphonate + Oxygen <=> Hydroxymethylphosphonate + Formate (R08864)

Orthologs:
  2-hydroxyethylphosphonate dioxygenase [EC:1.13.11.72] (K12905)
